Reaction: PMF [side 1] + desferrioxamine B [side 2] = PMF [side 2] + desferrioxamine B [side 1]
Mass and charge balanced. Transport between compartments.
Compounds:
- PMF (MNXM01; mnx:PMF), H, charge 1, SMILES [H+]
- desferrioxamine B (MNXM1364553; chebi:4356), C25H48N6O8, charge 0, SMILES CC(=O)N(O)CCCCCNC(=O)CCC(=O)N(O)CCCCCNC(=O)CCC(=O)N(O)CCCCCN

The same reaction in each source database:
- BiGG: H+ [cytosol] + Ferroxamine minus Fe(3) [periplasm] = Ferroxamine minus Fe(3) [cytosol] + H+ [periplasm]
- ModelSEED: H+ [outside] + ferroxamine minus Fe(3) [inside] = H+ [inside] + ferroxamine minus Fe(3) [outside]

Names: Ferroxamine (minus Fe3) secretion (to periplasm); ferroxamine (minus Fe3) secretion (to periplasm); FEOXAMUtpp; ferroxamine (minus Fe3) secretion

Source identifiers: BiGG FEOXAMUtpp, ModelSEED rxn08516
MetaNetX MNXR99555
